Organism: Bacillus subtilis subsp. subtilis str. 168
Source: RegPrecise 3
Regulator type: Transcription factor
Regulation mode: activator
Size: 5 genes in 1 operons
Method: comparative genomics reconstruction; positions are relative to the first gene's start codon

Regulated operons:
- levD-levE-levF-levG-sacC. Site: AACCTGTATTAA-(13)-TTAATACAGGTT at -171 (score 11.9). Genes: levD (BSU27070): PTS system, mannose-specific IIA component (EC 2.7.1.69) / PTS system, fructose-specific IIA component (EC 2.7.1.69); levE (BSU27060): PTS system, mannose-specific IIB component (EC 2.7.1.69) / PTS system, fructose-specific IIB component (EC 2.7.1.69); levF (BSU27050): PTS system, mannose-specific IIC component (EC 2.7.1.69) / PTS system, fructose-specific IIC component (EC 2.7.1.69); levG (BSU27040): PTS system, mannose-specific IID component (EC 2.7.1.69) / PTS system, fructose-specific IID component (EC 2.7.1.69); sacC (BSU27030): Levanase (EC 3.2.1.65).

Regulon: LevR regulon
Biological process: Levan utilization
Regulator family: [Other]
Regulator locus tag: BSU27080
Regulog: LevR - Bacillales
